SynGO synapse annotation of Srcin1
GO-CAM causal activity model. Organism: Rattus norvegicus.
Rationale: Figure 7. "immunofluorescent staining of p140Cap in cultured neurons revealed granular puncta of different size that were distributed along dendrites and concentrated within F-actin-enriched dendritic spines (Figure 7C). The p140Cap puncta were not restricted to the spine head but often extended toward the dendritic shaft, suggesting that the zone of p140Cap accumulation might include the neck of the spine. More than 70% of the dendritic p140Cap showed overlap with the postsynaptic marker PSD-95 and presynaptic protein Bassoon (Figure 7E).". Experimental description: "Primary hippocampal cultures were prepared from embryonic day 18 (E18) rat brains as described (Hoogenraad et al., 2005)" rabbit anti-p140Cap (Di Stefano et al., 2004) PMID:14657239

Annotated activities:
1. activity of Srcin1 [cell-based assay, confocal microscopy, immunodetection assay: PMID 19146815]
   occurs in: postsynapse (part of hippocampal formation) [PMID 19146815]

Gene products: Srcin1